Text mining of the figure suggests these Homo sapiens genes: EPAS1, PDC, VHL, GNAS, ARNT, MIA3

Caption: Under normoxia, HIF-2α protein is hydroxylated and degraded to maintain a low level. Under hypoxia, HIF-2α accumulates and dimerizes with ARNT to active target gene expression. PHD inhibitors block HIF-2α degradation and activate the HIF-2α signaling pathway. The binding of an antagonist disrupts HIF-2α/ARNT interaction and blocks the HIF-2α signaling pathway. The binding of an agonist enhances HIF-2α/ARNT interaction and activates target gene expression.
Paper: Current strategies and progress for targeting the “undruggable” transcription factors. Jing-jing Zhuang, et al. Acta Pharmacol Sin. 2022 Oct;43(10):2474-2481. PMC9525275, F2
Pathway figure: Targeting the HIF-2A signaling pathway
